MNXR163801: beta-amyrin,[reduced NADPH---hemoprotein reductase]:oxygen oxidoreductase (16alpha-hydroxylating)

Reaction: beta-amyrin + [Reduced NADPH---hemoprotein reductase] + O2 = [Oxidized NADPH---hemoprotein reductase] + 16alpha-hydroxy-beta-amyrin + H2O
Not balanced or not checked.
Compounds:
- beta-amyrin (MNXM1077; chebi:10352), C30H50O, charge 0, SMILES CC1(C)CC[C@]2(C)CC[C@]3(C)C(=CC[C@@H]4[C@@]5(C)CC[C@H](O)C(C)(C)[C@@H]5CC[C@]43C)[C@@H]2C1
- [Reduced NADPH---hemoprotein reductase] (MNXM728239; keggC:C03024)
- O2 (MNXM735438; chebi:15379), O2, charge 0, SMILES O=O
- [Oxidized NADPH---hemoprotein reductase] (MNXM729103; keggC:C03161)
- 16alpha-hydroxy-beta-amyrin (MNXM746247; chebi:140655), C30H50O2, charge 0, SMILES CC1(C)CC[C@]2(C)[C@H](O)C[C@]3(C)C(=CC[C@@H]4[C@@]5(C)CC[C@H](O)C(C)(C)[C@@H]5CC[C@]43C)[C@@H]2C1
- H2O (WATER; mnx:WATER), H2O, charge 0, SMILES [H]O[H]
EC numbers: 1.14.14.171 (beta-amyrin 16alpha-hydroxylase)

The same reaction in each source database:
- KEGG R12367 (beta-amyrin,[reduced NADPH---hemoprotein reductase]:oxygen oxidoreductase (16alpha-hydroxylating)): beta-Amyrin + [Reduced NADPH---hemoprotein reductase] + Oxygen <=> 16alpha-Hydroxy-beta-amyrin + [Oxidized NADPH---hemoprotein reductase] + H2O
